MNXR164842: DNA-(apurinic or apyrimidinic site) lyase

Reaction: a [DNA]-3'-alpha,beta-unsaturated aldehyde (MNXM1134907) + a 5'-phospho-[DNA] (MNXM14929) + H(+) (MNXM1) + thymine glycol (MNXM22079) = a thymine glycol in DNA (MNXM744090) + H2O (WATER)
Mass and charge balanced.
Compounds:
- a [DNA]-3'-alpha,beta-unsaturated aldehyde (MNXM1134907; metacycM:a-DNA-3-alpha-beta-unsaturated-aldehyde), C10H14O11P2*2, charge -2, SMILES [*]OP(=O)([O-])OC[C@H]1O[C@@H]([*])C[C@@H]1OP(=O)([O-])OC[C@H](O)/C=C/C=O
- a 5'-phospho-[DNA] (MNXM14929; metacycM:5-Phospho-DNA), C5H7O9P2*2, charge -3, SMILES [*]OP(=O)([O-])O[C@H]1C[C@H]([*])O[C@@H]1COP(=O)([O-])[O-]
- H(+) (MNXM1; mnx:PROTON), H, charge 1, SMILES [H+]
- thymine glycol (MNXM22079; chebi:29128), C5H8N2O4, charge 0, SMILES CC1(O)C(=O)NC(=O)NC1O
- a thymine glycol in DNA (MNXM744090; metacycM:a-thymine-glycol-in-DNA), C20H28N2O23P4*4, charge -4, SMILES [*]OP(=O)([O-])OC[C@H]1O[C@@H]([*])C[C@@H]1OP(=O)([O-])OC[C@H]1O[C@@H](N2C(=O)NC(=O)C(C)(O)C2O)C[C@@H]1OP(=O)([O-])OC[C@H]1O[C@@H]([*])C[C@@H]1OP(=O)([O-])O[*]
- H2O (WATER; mnx:WATER), H2O, charge 0, SMILES [H]O[H]
EC numbers: 4.2.99.18 (DNA-(apurinic or apyrimidinic site) lyase)

The same reaction in each source database:
- MetaCyc RXN-20478: a thymine glycol in DNA + H2O => a [DNA]-3'-alpha,beta-unsaturated aldehyde + a 5'-phospho-[DNA] + thymine glycol + H+
